Reaction: D-glucuronate + H(+) + atorvastatin lactone = Atorvastatin-acyl-glucuronide / G2
Mass and charge balanced.
Compounds:
- D-glucuronate (MNXM1105765; chebi:58720), C6H9O7, charge -1, SMILES O=C([O-])[C@H]1OC(O)[C@H](O)[C@@H](O)[C@@H]1O
- H(+) (MNXM1; mnx:PROTON), H, charge 1, SMILES [H+]
- atorvastatin lactone (MNXM744660; chebi:233896), C33H33FN2O4, charge 0, SMILES CC(C)C1=C(C(=O)NC2=CC=CC=C2)C(C2=CC=CC=C2)=C(C2=CC=C(F)C=C2)N1CC[C@@H]1C[C@@H](O)CC(=O)O1
- Atorvastatin-acyl-glucuronide / G2 (MNXM744658; biggM:atvacylgluc), C39H43FN2O11, charge 0, SMILES CC(C)C1=C(C(=O)NC2=CC=CC=C2)C(C2=CC=CC=C2)=C(C2=CC=C(F)C=C2)N1CCC(O)CC(O)CC(=O)OC1OC(C(=O)O)C(O)C(O)C1O

The same reaction in each source database:
- BiGG: D-Glucuronate + Atorvastatin-lactone = Atorvastatin-acyl-glucuronide / G2
- VMH: atorvastatin-acyl-glucuronide / G2 => D-glucuronate + atorvastatin-lactone

Names: Spontaneous conversion of glucuronide (G2) to lactone form of atorvastatin

Source identifiers: BiGG ATVLACh2r, VMH ATVACYLGLUC_GLCAASE, VMH ATVACYLGLUC_GLCAASEe, VMH ATVACYLGLUC_GLCAASEepp, VMH ATVLACh2r
MetaNetX MNXR154832
